Left side:
- N,N',N'',N'''-tetraacetylchitotetraono-1,5-lactone: CHEBI:143143; formula C32H52N4O21, charge 0; SMILES CC(=O)N[C@H]1[C@H](O[C@H]2[C@H](O)[C@@H](NC(C)=O)C(=O)O[C@@H]2CO)O[C@H](CO)[C@@H](O[C@@H]2O[C@H](CO)[C@@H](O[C@@H]3O[C@H](CO)[C@@H](O)[C@H](O)[C@H]3NC(C)=O)[C@H](O)[C@H]2NC(C)=O)[C@@H]1O
- H2O [water]: CHEBI:15377; formula H2O, charge 0; SMILES O
Right side:
- N,N',N'',N'''-tetraacetylchitotetraonate: CHEBI:143151; formula C32H53N4O22, charge -1; SMILES CC(=O)N[C@H]1[C@H](O[C@@H]([C@H](O)[C@@H](NC(C)=O)C(=O)[O-])[C@H](O)CO)O[C@H](CO)[C@@H](O[C@@H]2O[C@H](CO)[C@@H](O[C@@H]3O[C@H](CO)[C@@H](O)[C@H](O)[C@H]3NC(C)=O)[C@H](O)[C@H]2NC(C)=O)[C@@H]1O
- H(+) [hydron]: CHEBI:15378; formula H, charge 1; SMILES [H+]
Reaction SMILES (left to right): CC(=O)N[C@H]1[C@H](O[C@H]2[C@H](O)[C@@H](NC(C)=O)C(=O)O[C@@H]2CO)O[C@H](CO)[C@@H](O[C@@H]2O[C@H](CO)[C@@H](O[C@@H]3O[C@H](CO)[C@@H](O)[C@H](O)[C@H]3NC(C)=O)[C@H](O)[C@H]2NC(C)=O)[C@@H]1O.[H]O[H]>>CC(=O)N[C@H]1[C@H](O[C@@H]([C@H](O)[C@@H](NC(C)=O)C(=O)[O-])[C@H](O)CO)O[C@H](CO)[C@@H](O[C@@H]2O[C@H](CO)[C@@H](O[C@@H]3O[C@H](CO)[C@@H](O)[C@H](O)[C@H]3NC(C)=O)[C@H](O)[C@H]2NC(C)=O)[C@@H]1O.[H+]
Status: approved, chemically balanced.

Literature: PMID:17900572

These participants make up RHEA:59564: N,N',N'',N'''-tetraacetylchitotetraono-1,5-lactone + H2O = N,N',N'',N'''-tetraacetylchitotetraonate + H(+)
Comment: This reaction can occur spontaneously
